Organism: Bacillus subtilis 168
Source: SubtiWiki

Activated targets (27):
Operon xtmA-xtmB-xkdE-xkdF-xkdG-xkdH-xkdI-xkdJ-xkdK-xkdM-xkdN-xkzB-xkdO-xkdP-xkdQ-xkdR-xkdS-xkdT-xkdU-xkzA-xkdV-xkdW-xkdX-xepA-xhlA-xhlB-xlyA
  - xtmA (BSU_12570), PBSX terminase (small subunit): sigma factor
  - xtmB (BSU_12580), PBSX terminase (large subunit): sigma factor
  - xkdE (BSU_12590), unknown: sigma factor
  - xkdF (BSU_12600), unknown: sigma factor
  - xkdG (BSU_12610), unknown: sigma factor
  - xkdH (BSU_12620), unknown: sigma factor
  - xkdI (BSU_12630), unknown: sigma factor
  - xkdJ (BSU_12640), unknown: sigma factor
  - xkdK (BSU_12650), unknown: sigma factor
  - xkdM (BSU_12660), unknown: sigma factor
  - xkdN (BSU_12671), unknown: sigma factor
  - xkzB (BSU_12672), unknown: sigma factor
  - xkdO (BSU_12680), unknown: sigma factor
  - xkdP (BSU_12690), unknown: sigma factor
  - xkdQ (BSU_12700), unknown: sigma factor
  - xkdR (BSU_12710), unknown: sigma factor
  - xkdS (BSU_12720), unknown: sigma factor
  - xkdT (BSU_12730), unknown: sigma factor
  - xkdU (BSU_12740), unknown: sigma factor
  - xkzA (BSU_12749), unknown: sigma factor
  - xkdV (BSU_12750), unknown: sigma factor
  - xkdW (BSU_12760), unknown: sigma factor
  - xkdX (BSU_12770), unknown: sigma factor
  - xepA (BSU_12780), PBSX prophage lytic exoenzyme: sigma factor
  - xhlA (BSU_12790), unknown: sigma factor
  - xhlB (BSU_12800), putative holin: sigma factor
  - xlyA (BSU_12810), N-acetylmuramoyl-L-alanine amidase: sigma factor

Regulon: xpf regulon
PBSX prophage RNA polymerase sigma factor
Regulator gene: phage PBSX; putative RNA polymerase PBSX sigma factor-like
Function: transcription of PBSX prophage genes
Locus: BSU_12560
